Data on one enzyme class from the literature (BRENDA) (part 2 of 2)
Reaction: L-phenylalanine = trans-cinnamate + NH3

Organism:
- Nectria cinnabarina [Vance 1975]

Enzyme: EC 4.3.1.25: phenylalanine/tyrosine ammonia-lyase.
Names used:
- PAL; Rhodotorula glutinis, Glycine max, Rhodotorula toruloides [Alunni 2003, Khan 2003, Castaneda 2015, Kong 2015]
- PAL/TAL; Rhodotorula glutinis, Pseudomonas putida [Trotman 2007, Verhoef 2010]
- PAL4; Bambusa oldhamii [Hsieh 2010]
- phenylalanine-tyrosine ammonia lyase; Pseudomonas putida [Verhoef 2010]
- PTAL; Rhodotorula glutinis [MacDonald 2016]
- RtPAL; Rhodotorula toruloides [Dressen 2017]
- Sb04g026510; Sorghum bicolor [Jun 2018]
- Sb06g022740; Sorghum bicolor [Jun 2018]
- SbPAL1; Sorghum bicolor [Jun 2018]

References:
[Vance 1975] Vance, C.P.; Bandoni, R.J.; Towers, G.H.N. Further observations on phenylalanine ammonia-lyase in fungi (1975), Phytochemistry, 14, 1513-1514.
[Alunni 2003] Alunni, S.; Cipiciani, A.; Fioroni, G.; Ottavi, L. Mechanisms of inhibition of phenylalanine ammonia-lyase by phenol inhibitors and phenol/glycine synergistic inhibitors (2003), Arch. Biochem. Biophys., 412, 170-175.
[Khan 2003] Khan, W.; Prithiviraj, B.; Smith, D.L. Chitosan and chitin oligomers increase phenylalanine ammonia-lyase and tyrosine ammonia-lyase activities in soybean leaves (2003), J. Plant Physiol., 160, 859-863.
[Trotman 2007] Trotman, R.J.; Camp, C.E.; Ben-Bassat, A.; DiCosimo, R.; Huang, L.; Crum, G.A.; Sariaslani, F.S.; Haynie, S.L. Calcium alginate bead immobilization of cells containing tyrosine ammonia lyase activity for use in the production of p-hydroxycinnamic acid (2007), Biotechnol. Prog., 23, 638-644.
[Verhoef 2010] Verhoef, S.; Ballerstedt, H.; Volkers, R.J.; de Winde, J.H.; Ruijssenaars, H.J. Comparative transcriptomics and proteomics of p-hydroxybenzoate producing Pseudomonas putida S12: novel responses and implications for strain improvement (2010), Appl. Microbiol. Biotechnol., 87, 679-690.
[Hsieh 2010] Hsieh, L.S.; Ma, G.J.; Yang, C.C.; Lee, P.D. Cloning, expression, site-directed mutagenesis and immunolocalization of phenylalanine ammonia-lyase in Bambusa oldhamii (2010), Phytochemistry, 71, 1999-2009.
[MacDonald 2016] MacDonald, M.C.; Arivalagan, P.; Barre, D.E.; MacInnis, J.A.; DCunha, G.B. Rhodotorula glutinis phenylalanine/tyrosine ammonia lyase enzyme catalyzed synthesis of the methyl ester of para-hydroxycinnamic acid and its potential antibacterial activity (2016), Front. Microbiol., 7, 281 .
[Dressen 2017] Dressen, A.; Hilberath, T.; Mackfeld, U.; Billmeier, A.; Rudat, J.; Pohl, M. Phenylalanine ammonia lyase from Arabidopsis thaliana (AtPAL2) A potent MIO-enzyme for the synthesis of non-canonical aromatic alpha-amino acids Part I Comparative characterization to the enzymes from Petroselinum crispum (PcPAL1) and Rhodosporidium to the enzymes from Petroselinum crispum (PcPAL1) and Rhodosporidium toruloides (RtPAL) (2017), J. Biotechnol., 258, 148-157 .
[Castaneda 2015] Castaneda, M.T.; Adachi, O.; Hours, R.A. Reduction of L-phenylalanine in protein hydrolysates using L-phenylalanine ammonia-lyase from Rhodosporidium toruloides (2015), J. Ind. Microbiol. Biotechnol., 42, 1299-1307 .
[Jun 2018] Jun, S.Y.; Sattler, S.A.; Cortez, G.S.; Vermerris, W.; Sattler, S.E.; Kang, C. Biochemical and structural analysis of substrate specificity of a phenylalanine ammonia-lyase (2018), Plant Physiol., 176, 1452-1468 .
[Kong 2015] Kong, J. Phenylalanine ammonia-lyase, a key component used for phenylpropanoids production by metabolic engineering (2015), RSC Adv., 5, 62587-62603 .